Organism: Bos taurus
Type: enzyme
EC: 2.1.1.4
General function: Secondary metabolites biosynthesis, transport and catabolism
Specific function: Produces melatonin (N-acetyl-5-methoxytryptamine) from N-acetylserotonin

## Associated metabolites
S-Adenosylhomocysteine; S-Adenosylmethionine; N-Acetylserotonin; Melatonin

## Pathways
Aromatic compound metabolism; Melatonin biosynthesis; Melatonin from serotonin: step 1/2

Protein: Hydroxyindole O-methyltransferase (gene ASMT, UniProt P10950, BMDBP00410)